Candidate Homo sapiens genes, from OCR of the figure and alias matching: MMP1, FOXD3, NANOG, SOX9, SOX2, SMAD4, SMAD9, PCOLCE, TGFB1, DMP1, DDR2, SPARC, DSP, TGFB3, ATF4, KLK10, CTNNB1, ITGB3, MMP2, MMP16, RHOA, ITGB1, FTH1, MMP13, NUMB, ADAM17, BCL2, PEAR1, BAG3, DMXL2, CFL1, HDAC6, ID1, ETS1, ZEB1, MAML1, HMGA1, MFAP5, MMP9, STAT3, BMI1

Caption: The extracellular matrix (ECM) and Notch signaling pathways involved in NCC development and MC progression. The ECM signaling pathway is involved in the process of EMT in both (A) NCC and (B) MC development. Both systems share similar signaling ligands and downstream transcription factors. The Notch signaling pathway is also involved in the EMT process in (C) NCC and (D) MC development. Both systems share similar signaling ligands and downstream transcription factors, including SNAIL1, beta-CATENIN, SOX2.
Paper: Conservation of epithelial-to-mesenchymal transition process in neural crest cells and metastatic cancer. April Zhang, et al. Cells Tissues Organs. ;210(3):151-172. PMC8387394, F4
Pathway figure: Conservation of epithelial-to-mesenchymal transition process in neural crest cells and metastatic cancer
